Text mining of the figure suggests these Homo sapiens genes: CARD9, IL17RC, IL23R, IFNR, HRAS, RASGRF1, BCL10, MALT1, STAT3, STAT1, EBP, IL1B, CXCL1, MMP1, JAK1, JAK2

Caption: The recognition of fungal molecules, such as β-glucans, α-mannans, and glycoplipids, by C-type lectin receptors (Dectin-1, Dectin-2, Dectin-3, and MINCLE) induces the assembly of a CARD9-BCL10-MALT1 complex, which mediates the activation of NF-κB and MAPK signaling, leading to the translocation of NF-κB and AP-1 into the nucleus. Following the recognition of C. albicans by Dectin-1, CARD9 also links RASGRF1 to H-RAS and initiates ERK signaling. This pathway ultimately results in the production of pro-inflammatory cytokines, such as IL-6 and GM-CSF, by phagocytes and epithelial cells. Similarly, the binding of IL-17A and IL-17F to the IL-17RA/IL-17RC receptor facilitates the recruitment of ACT1 to the receptor, leading to the activation of NF-κB, MAPK, and C/EBP signaling, thereby inducing the production of pro-inflammatory cytokines and chemokines (e.g. IL-6, CXCL1), matrix metalloproteinases (e.g. MMP1), and antimicrobial peptides (e.g. β-defensin 3). In T cells, IL-6, IL-23, IL-27, and IFNs (IFN-α, IFN-β, and IFN-γ) bind to their receptors, leading to the recruitment of JAK family kinases to the receptor and the activation of downstream STAT1 and STAT3 signaling. STAT1 activation abolishes the expression of Th17 signature cytokines (e.g. IL-17A, IL-17F), whereas STAT3 activation induces the production of RORγT, which cooperates with STAT3 to promote Th17 cell differentiation. IKK, IκB kinase; NEMO, NF-κB essential modulator; IFNR, IFN receptor; JAK, Janus kinase; TYK2, tyrosine kinase 2; MMP1, matrix metalloproteinase 1; BD-3, β-defensin 3. Red stars indicate the genetic causes of invasive fungal diseases and of “isolated’”chronic mucocutaneous candidiasis.
Paper: Inborn errors of immunity underlying fungal diseases in otherwise healthy individuals. Juan Li, et al. Curr Opin Microbiol. ;40:46-57. PMC5733726, F1
Pathway figure: Inborn errors of immunity underlying fungal diseases in otherwise healthy individuals
